Molybdate (SMP0552651)

Organism: Escherichia coli
Category: Metabolite Pathway / Signaling

Description:
The molybdate effector pathway is essential for the uptake and regulation of molybdate ions (MoO₄²⁻), which are required for the biosynthesis of molybdenum cofactors (MoCo)—key components of various redox enzymes such as nitrate reductases, formate dehydrogenases, and xanthine oxidases. This pathway is regulated by ModE, a molybdate-responsive transcriptional regulator. ModE senses intracellular molybdate levels and modulates gene expression accordingly. In the presence of molybdate, ModE binds molybdate ions and acts as a repressor, binding to the promoters of target genes and inhibiting transcription to prevent excess molybdate uptake. Under molybdate-limiting conditions, ModE repression is relieved, and expression of molybdate transport genes is activated. Key genes in the ModE regulog include: modA – Encodes the periplasmic molybdate-binding protein of the ModABC transporter complex, which captures molybdate from the environment. modB – Encodes the membrane permease component of the transporter, facilitating molybdate translocation across the inner membrane. modC – Encodes the ATP-binding cassette (ABC) transporter ATPase, which hydrolyzes ATP to power active molybdate import.

Proteins:
Molybdenum import ATP-binding protein ModC (modC, P09833); Molybdenum transport system permease protein modB (modB, P0AF01); cAMP-activated global transcriptional regulator CRP (crp, P0ACJ8); Transcriptional regulator

Genes in the diagram:
modA, modE

Compounds and other labels in the diagram:
Activator binding site; D-Glucose; Gluconeogenesis; L-Malic acid; Molybdate; operator; Promoter; Protein; terminator; transcriptional regulator

References:
PMID 10206709, PMID 6280141, PMID 6280140, PMID 9278503